# aclacinomycin A:oxygen oxidoreductase
KEGG reaction R09335

## Equation
Aclacinomycin A + Oxygen <=> Aclacinomycin Y + Hydrogen peroxide

## Compounds
* Oxygen (C00007, O2)
* Hydrogen peroxide (C00027, H2O2)
* Aclacinomycin A (C18638, C42H53NO15)
* Aclacinomycin Y (C18639, C42H51NO15)

## Substrate-product pairs
* Aclacinomycin A / Aclacinomycin Y (RC00921)
* Oxygen / Hydrogen peroxide (RC02755)

## Pathways
* Biosynthesis of type II polyketide products (map01057)
* Biosynthesis of secondary metabolites (map01110)

## Enzymes
* aclacinomycin-A oxidase (EC 1.3.3.14)

## Orthologs
* aclacinomycin-N/aclacinomycin-A oxidase (aknOx, K15949)

## Cross-references
* RHEA: 37794
